Left side:
- coproporphyrin III [coproporphyrin III(4−)] (outside): CHEBI:131725; formula C36H34N4O8, charge -4; SMILES CC1=C(CCC(=O)[O-])c2cc3[nH]c(cc4nc(cc5[nH]c(cc1n2)c(CCC(=O)[O-])c5C)C(C)=C4CCC(=O)[O-])c(CCC(=O)[O-])c3C
Right side:
- coproporphyrin III [coproporphyrin III(4−)] (inside): CHEBI:131725; formula C36H34N4O8, charge -4; SMILES CC1=C(CCC(=O)[O-])c2cc3[nH]c(cc4nc(cc5[nH]c(cc1n2)c(CCC(=O)[O-])c5C)C(C)=C4CCC(=O)[O-])c(CCC(=O)[O-])c3C
Reaction SMILES (left to right): CC1=C2/C=C3\N=C(/C=C4\N/C(=C\C5=N/C(=C\C(=C1CCC(=O)[O-])N2)C(C)=C5CCC(=O)[O-])C(C)=C4CCC(=O)[O-])C(CCC(=O)[O-])=C3C>>CC1=C2/C=C3\N=C(/C=C4\N/C(=C\C5=N/C(=C\C(=C1CCC(=O)[O-])N2)C(C)=C5CCC(=O)[O-])C(C)=C4CCC(=O)[O-])C(CCC(=O)[O-])=C3C
Status: approved, transport across a membrane, chemically balanced.

Enzymes curated in Swiss-Prot (3 proteins, 3 organisms):
- Homo sapiens (Human): SLCO2B1, Solute carrier organic anion transporter family member 2B1 (O94956; curator inference; PMID:26383540)
- Mus musculus (Mouse): Slco2b1, Solute carrier organic anion transporter family member 2B1 (Q8BXB6; by similarity)
- Rattus norvegicus (Rat): Slco2b1, Solute carrier organic anion transporter family member 2B1 (Q9JHI3; by similarity)

Literature: PMID:34594217, PMID:26383540

These participants make up RHEA:74363: coproporphyrin III(out) = coproporphyrin III(in)
